MNXR152174: Glucosyltransferase II (LPS core synthesis)

Reaction: UDP (MNXM1102128) + H(+) (MNXM1) + Glucosyl-galactosyl-glucosyl-inner core oligosaccharide lipid A (MNXM738093) = UDP-alpha-D-glucose (MNXM1364019) + Galactosyl-glucosyl-inner core oligosaccharide lipid A (MNXM737974)
Mass and charge balanced.
Compounds:
- UDP (MNXM1102128; chebi:58223), C9H11N2O12P2, charge -3, SMILES O=C1C=CN([C@@H]2O[C@H](COP(=O)([O-])OP(=O)([O-])[O-])[C@@H](O)[C@H]2O)C(=O)N1
- H(+) (MNXM1; mnx:PROTON), H, charge 1, SMILES [H+]
- Glucosyl-galactosyl-glucosyl-inner core oligosaccharide lipid A (MNXM738093; biggM:ggagicolipa), C163H285N2O89P4, charge -7, SMILES CCCCCCCCCCCCCC(=O)OC(CCCCCCCCCCC)CC(=O)OC1C(NC(=O)CC(CCCCCCCCCCC)OC(=O)CCCCCCCCCCC)C(OCC2OC(OP(=O)([O-])O)C(NC(=O)CC(O)CCCCCCCCCCC)C(OC(=O)CC(O)CCCCCCCCCCC)C2O)OC(COC2(C(=O)[O-])CC(OC3(C(=O)[O-])CC(OC4(C(=O)[O-])CC(O)C(O)C(C(O)CO)O4)C(OC4OC(C)C(O)C(O)C4O)C(C(O)CO)O3)C(OC3OC(C(O)CO)C(OP(=O)([O-])O)C(OC4OC(C(O)COC5OC(C(O)CO)C(O)C(O)C5O)C(OP(=O)([O-])O)C(OC5OC(COC6OC(CO)C(O)C(O)C6O)C(O)C(OC6OC(CO)C(O)C(O)C6O)C5O)C4O)C3O)C(C(O)CO)O2)C1OP(=O)([O-])O
- UDP-alpha-D-glucose (MNXM1364019; chebi:58885), C15H22N2O17P2, charge -2, SMILES O=C1C=CN([C@@H]2O[C@H](COP(=O)([O-])OP(=O)([O-])O[C@H]3O[C@H](CO)[C@@H](O)[C@H](O)[C@H]3O)[C@@H](O)[C@H]2O)C(=O)N1
- Galactosyl-glucosyl-inner core oligosaccharide lipid A (MNXM737974; biggM:gagicolipa), C157H275N2O84P4, charge -7, SMILES CCCCCCCCCCCCCC(=O)OC(CCCCCCCCCCC)CC(=O)OC1C(NC(=O)CC(CCCCCCCCCCC)OC(=O)CCCCCCCCCCC)C(OCC2OC(OP(=O)([O-])O)C(NC(=O)CC(O)CCCCCCCCCCC)C(OC(=O)CC(O)CCCCCCCCCCC)C2O)OC(COC2(C(=O)[O-])CC(OC3(C(=O)[O-])CC(OC4(C(=O)[O-])CC(O)C(O)C(C(O)CO)O4)C(OC4OC(C)C(O)C(O)C4O)C(C(O)CO)O3)C(OC3OC(C(O)CO)C(OP(=O)([O-])O)C(OC4OC(C(O)COC5OC(C(O)CO)C(O)C(O)C5O)C(OP(=O)([O-])O)C(OC5OC(COC6OC(CO)C(O)C(O)C6O)C(O)C(O)C5O)C4O)C3O)C(C(O)CO)O2)C1OP(=O)([O-])O

The same reaction in each source database:
- BiGG GLCTR2 (Glucosyltransferase II (LPS core synthesis)): Glucosyl-galactosyl-glucosyl-inner core oligosaccharide lipid A + H+ + UDP C9H11N2O12P2 = Galactosyl-glucosyl-inner core oligosaccharide lipid A + UDPglucose
- VMH GLCTR2: UDPglucose + galactosyl-glucosyl-inner core oligosaccharide lipid A => h + UDP + glucosyl-galactosyl-glucosyl-inner core oligosaccharide lipid A
